Text mining of the figure suggests these Homo sapiens genes: SEMA3F, SHH, SEMA5A, DCC, SEMA3D

Caption: Shh, Wnt and Fgf signaling promotes development of dbx1b-expressing dHb progenitors. These give rise to cxcr4b-expressing neural precursors that differentiate into mature dHb neurons. It is unclear whether Shh functions directly to generate habenular progenitors or acts upstream of Wnt and/or Fgf signaling. Outgrowth of efferents from Hb neurons is posteriorly directed by transient chemokine signaling. Expression of multiple components in the Cxcr4b-chemokine signaling pathway is positively regulated by Fgf and, indirectly, negatively regulated by Wnt signaling. Proper formation of the fasciculus retroflexus fiber bundles and innervation of specific target regions require additional repulsive and attractive axon guidance cues.
Paper: Development and Connectivity of the Habenular Nuclei. Sara Roberson, et al. Semin Cell Dev Biol. ;78:107-115. PMC5920772, F3
Pathway figure: Development and Connectivity of the Habenular Nuclei
